isopentenyl diphosphate isomerase (Isopentenyl-diphosphate Delta-isomerase, idi, UniProt Q46822)

Organism: Escherichia coli K-12
Cofactors: Magnesium, Zinc (II) ion
EC: 5.3.3.2

Function:
Involved in isopentenyl-diphosphate delta-isomerase activity. Catalyzes the 1,3-allylic rearrangement of the homoallylic substrate isopentenyl (IPP) to its highly electrophilic allylic isomer, dimethylallyl diphosphate (DMAPP).

Reactions catalysed:
Isopentenyl pyrophosphate <=> Dimethylallylpyrophosphate
1-Hydroxy-2-methyl-2-butenyl 4-diphosphate <=> Isopentenyl diphosphate